# potassium channel subfamily K member 1
KEGG ortholog K04912
Symbol: KCNK1, K2P1.1

## Functional classification
- KEGG Orthology (KO) > Brite Hierarchies > Protein families: signaling and cellular processes > Ion channels
- Ion channels > Voltage-gated cation channels > Potassium channel, two-pore domain (K2P)

## Genes in model organisms
- Homo sapiens (human): KCNK1
- Mus musculus (house mouse): Kcnk1
- Caenorhabditis elegans (nematode): twk-46
- Rattus norvegicus (rat): Kcnk1
- Danio rerio (zebrafish): kcnk1b, kcnk1a

## Cross-references
- GO: 0022841
- TC: 1.A.1.8.1

## References
- Chatelain FC et al. TWIK1, a unique background channel with variable ion selectivity. Proc Natl Acad Sci U S A 109:5499-504 (2012) PMID:22431633
